L-2-aminodecanoate (cpd32326) in ModelSEED biochemistry

formula C10H21NO2, charge 0, mass 187.281; SMILES CCCCCCCC[C@H]([NH3+])C(=O)[O-]; InChIKey JINGUCXQUOKWKH-VIFPVBQESA-N

Synonyms: L-2-aminodecanoic acid

MetaCyc CPD-17981

Consumed in:
- NADPH + O2 + H+ + L-2-aminodecanoate => H2O + NADP + (2S)-2-Amino-8-hydroxydecanoic acid (rxn44627)
- L-2-aminodecanoate => Acetyl-CoA + 4 Malonyl-CoA (rxn47985)